Kcnj2: innate immunity interactions
Curated in InnateDB. Organism: Mus musculus.

- Il16 interacts with Kcnj2 (physical association). two hybrid array, PMID 10479680; two hybrid, PMID 10479680